CD58 (CD58 molecule)
Signalling relations curated in SPIKE. Organism: Homo sapiens.

- Interacts with: CD2 (IP) [PMID 16189514]; DNAJA1 (IP) [PMID 16169070]; HERPUD1 (IP) [PMID 16169070, 16713569]